A biochemical reaction

Equation
Tetradecanoyl-CoA + NADH + Oxygen + H+ <=> (Z)-11-Tetradecenoyl-CoA + NAD+ + 2 H2O

Compounds
- H2O (C00001, H2O)
- NAD+ (C00003, C21H28N7O14P2)
- NADH (C00004, C21H29N7O14P2)
- Oxygen (C00007, O2)
- H+ (C00080, H)
- Tetradecanoyl-CoA (C02593, C35H62N7O17P3S)
- (Z)-11-Tetradecenoyl-CoA (C06737, C35H60N7O17P3S)

Substrate-product pairs
- NAD+ / NADH (RC00001)
- Tetradecanoyl-CoA / (Z)-11-Tetradecenoyl-CoA (RC00917)

The reaction described above: n-tetradecanoyl-CoA,NADH:O2 oxidoreductase [11-(Z) desaturating]
KEGG reaction R05322
